Compound: (5-L-Glutamyl)-L-glutamine
KEGG compound C05283

[Properties]
Formula: C10H17N3O6
Exact mass: 275.1117
Mol weight: 275.2585

[Cross-references]
PubChem: 7670
ChEBI: 73707
NIKKAJI: J392.530G
